Pathway: S-adenosylmethioninamine biosynthesis
Organism: Acetivibrio thermocellus (strain ATCC 27405 / DSM 1237 / JCM 9322 / NBRC 103400 / NCIMB 10682 / NRRL B-4536 / VPI 7372) (Clostridium thermocellum)

Class: Amine and polyamine biosynthesis

Sub-pathway: S-adenosylmethioninamine from S-adenosyl-L-methionine
Step 1 of 1: S-adenosylmethionine decarboxylase proenzyme, gene speH (Cthe_0715), UniProt A3DDC1, EC 4.1.1.50
  S-adenosyl-L-methionine + H(+) = S-adenosyl 3-(methylsulfanyl)propylamine + CO2 [RHEA:15981]
  Cofactors: pyruvate
  Function: Catalyzes the decarboxylation of S-adenosylmethionine to S-adenosylmethioninamine (dcAdoMet), the propylamine donor required for the synthesis of the polyamines spermine and spermidine from the diamine putrescine.
  Evidence for the pathway: by sequence model
